7beta-hydroxysteroid dehydrogenase (UniProt A7B4V1, HMDBP12678); also called 7beta-HSDH, NADP-dependent 7beta-hydroxysteroid dehydrogenase

Organism: Mediterraneibacter gnavus ATCC 29149
EC: 1.1.1.201
Specific function: 7beta-hydroxysteroid dehydrogenase that catalyzes the reduction of the 7-oxo group of 7-oxo-lithocholate (7-oxo-LCA), to yield ursodeoxycholate (UDCA). As R.gnavus is a common core bacterium of the human gut microbiota, this enzyme contributes to the formation of UDCA in the human colon. UDCA is regarded as a chemopreventive beneficial secondary bile acid due to its low hydrophobicity; it protects hepatocytes and bile duct epithelial cells against necrosis and apoptosis induced by more hydrophobic secondary bile acids like deoxycholate (DCA). This enzyme is also able to catalyze the reverse reaction in vitro, i.e. the oxidation of the 7beta-hydroxy group of UDCA to 7-oxo-LCA, but much less efficiently than the reduction reaction.
Domains: adh_short (PF00106)

Associated metabolites
Bile acid

Gene Ontology
Biological process: lipid catabolic process; bile acid catabolic process
Molecular function: steroid dehydrogenase activity, acting on the CH-OH group of donors, NAD or NADP as acceptor; NAD binding; 7-beta-hydroxysteroid dehydrogenase (NADP+) activity

References
PMID 23729502